Pathway figure: Cartoon illustrating the intracellular distribution of ATP7A, ATP7B, and DBH
Paper: ATP7A and ATP7B copper transporters have distinct functions in the regulation of neuronal dopamine-β-hydroxylase. Katharina Schmidt, et al. J Biol Chem. 2018 Dec 28;293(52):20085-20098. PMC6311498, F1
Possible Homo sapiens genes, matched automatically to the figure's text: ATP7A, ATP7B, DBH
Possible Mus musculus genes, matched automatically to the figure's text: da, Atp7a, Dbh

Caption: Cartoon illustrating the intracellular distribution of ATP7A, ATP7B, and DBH. ATP7A is located in the TGN and transports copper (green balls) into the lumen of this compartment. ATP7B is in vesicles where it sequesters Cu from the cytosol and regulates the amount of cytosolic Cu available to ATP7A. DBH receives its Cu cofactor as it matures within the secretory pathway (most likely from ATP7A). The fraction of DBH is then proteolytically processed. Soluble DBH is sorted to two main destinations. Some soluble DBH and a noncleaved membrane-bound DBH are sorted to secretory granules. In secretory granules, DBH converts DA into NE, which is secreted together with the soluble DBH into the extracellular space in response to extracellular stimuli (regulated secretion). Another fraction of soluble DBH is modified within the secretory pathway and sorted to vesicles, which undergo constitutive trafficking to the plasma membrane. The vesicles fuse with the membrane and export active soluble DBH in the absence of neuronal stimulation (constitutive export).
